A glycan

[Properties]
* Mass: 342.3
* Composition: (Glc)1 (Man)1

[Reactions]
* Cellobiose <=> G01630 (R06245, EC 5.1.3.11)

This glycan is (Glc)1 (Man)1.
KEGG glycan G01630

[Comment]
* Same as: C02964

[Cross-references]
* CCSD
* :
* 10129
* 10136
* 23536
* GlyTouCan:
* G89245QE
* JCGGDB:
* JCGG-STR008863

[References]
* Schroder R et al. Purification and characterisation of a galactoglucomannan from kiwifruit (Actinidia deliciosa). Carbohydr Res 331:291-306 (2001) PMID:11383899
